Swertia chirayita suppresses the growth of non-small cell lung cancer A549 cells and concomitantly induces apoptosis via downregulation of JAK1/STAT3 pathway
Swertia chirayita suppresses the growth of non-small cell lung cancer A549 cells and concomitantly induces apoptosis via downregulation of JAK1/STAT3 pathway. Afza Ahmad, et al. Saudi J Biol Sci. 2021 Nov;28(11):6279-6288. PMC8570953, F1

Illustrative representation of Swertia chirayita mediated anti-proliferative effects on human non-small lung cancer A549 cells. Sw-EtOH was found to exert its anti-cancerous effects on A549 cells by impelling the extrinsic apoptotic pathway mediated by enhanced expression of caspase-8 enrouted to activation of Fas receptors by Fas-L. Sw-EtOH also indicated towards activation of intrinsic apoptotic pathway via augmentation of intracellular ROS levels concomitantly followed by increased levels of caspase dependent cleaved PARP protein. Furthermore, Sw-EtOH was also successful in modulating the JAK-STAT signaling pathway which eventually culminated in altered expression of signals required for cell survival and proliferation (as indicated by upwards and downwards arrow).

Text mining of the figure suggests these Homo sapiens genes: FADD, JAK1, FAS, BAX
Text mining of the figure suggests these Mus musculus genes: Fadd, Jak1, Stat3, Mol1, Fas, Bax
